Organism: Arabidopsis thaliana (Mouse-ear cress)

Member: Lycopene beta cyclase, chloroplastic, gene LCY1 (At3g10230), UniProt Q38933, EC 5.5.1.19
  a carotenoid psi-end derivative = a carotenoid beta-end derivative [RHEA:55620] PMID:8837512
  Location: Plastid, chloroplast
  Evidence for the pathway: curator inference

Pathway: beta-zeacarotene biosynthesis (carotenoid biosynthesis) in Arabidopsis thaliana (Mouse-ear cress).
